Text mining of the figure suggests these Homo sapiens genes: TAOK3, MAP2K3, MAP2K2, TBK1, MAPKAPK2, IKBKB, TRAF6, PIK3CG, ILK, MAP2K1, MAPK3, MYD88, IRF3, STAT1, IRF8, STAT2, CD14, IRF5, MAPK1, MKNK1, NFKB1, TNF, ARRB2, NFAT5, TOLLIP, MAP4K4, KRAS, PAK2

Caption: The key components (Table ), such as NF-κB, MAPK, IRF, and TLR2, were acquired by PANTHER (http://www.pantherdb.org/) and submitted to STRING (http://string.embl.de/) for network construction. The network was modified using the Cytoscape 3.1.0 software.
Paper: PPE26 induces TLR2-dependent activation of macrophages and drives Th1-type T-cell immunity by triggering the cross-talk of multiple pathways involved in the host response. Haibo Su, et al. Oncotarget. 2015 Nov 17;6(36):38517-38537. PMC4770718, Figure 1
Pathway figure: PPE26 induces TLR2-dependent activation of macrophages and drives Th1-type T-cell immunity by triggering the cross-talk of multiple pathways involved in the host response
